MNXR113984: dTDP-beta-L-evernosamine,NADPH:oxygen oxidoreductase (N-hydroxylating)

Reaction: dTDP-N-hydroxy-beta-L-evernosamine (MNXM1100370) + H(+) (MNXM1) + O2 (MNXM735438) + NADPH (MNXM738702) = dTDP-2,3,6-trideoxy-3-C-methyl-4-O-methyl-3-nitroso-beta-L-arabino-hexopyranose (MNXM1100371) + NADP(+) (MNXM5) + 2 H2O (WATER)
Mass and charge balanced.
EC numbers: 1.14.13.187 (L-evernosamine nitrososynthase)

The same reaction in each source database:
- KEGG R10663 (dTDP-beta-L-evernosamine,NADPH:oxygen oxidoreductase (N-hydroxylating)): dTDP-N-hydroxy-beta-L-evernosamine + NADPH + H+ + Oxygen <=> dTDP-2,3,6-trideoxy-3-C-methyl-4-O-methyl-3-nitroso-beta-L-arabino-hexopyranose + NADP+ + 2 H2O
- MetaCyc RXN-15229: dTDP-N-hydroxy-beta-L-evernosamine + NADPH + H+ + dioxygen => dTDP-2,3,6-trideoxy-3-C-methyl-4-O-methyl-3-nitroso-beta-L-arabino-hexopyranose + NADP+ + 2 H2O
- Rhea 40563: dTDP-N-hydroxy-beta-L-evernosamine + NADPH + O2 + H(+) = dTDP-2,3,6-trideoxy-3-C-methyl-4-O-methyl-3-nitroso-beta-L-arabino-hexopyranose + NADP(+) + 2 H2O
- ModelSEED rxn40407 (dTDP-beta-L-evernosamine,NADPH:oxygen oxidoreductase (N-hydroxylating)): NADPH + O2 + H+ + dTDP-N-hydroxy-beta-L-evernosamine = 2 H2O + NADP + dTDP-2,3,6-trideoxy-3-C-methyl-4-O-methyl-3-nitroso-beta-L-arabino-hexopyranose
